DLL4 (delta like canonical Notch ligand 4)
Homo sapiens, CollecTRI2

Regulator class: other regulator or complex
Content: signed links from curated resources and from text mining of abstracts (ExTRI2); counts in brackets are statements of an increase or a decrease

Activated targets (7):
- CASP3 (caspase 3): GOA; PMID 26491108
- CASP8 (caspase 8): GOA; PMID 26491108
- FLT1 (fms related receptor tyrosine kinase 1): GOA; PMID 23388056
- HES1 (hes family bHLH transcription factor 1): GOA; PMID 23388056
- NOTCH4 (notch receptor 4): GOA; PMID 23388056
- TNF (tumor necrosis factor): GOA; PMID 26491108
- TNFSF10 (TNF superfamily member 10): GOA; PMID 26491108

Repressed targets (4):
- KDR (kinase insert domain receptor): GOA, SIGNOR (0 up, 4 down); PMID 23388056, 18339870
- MAPK1 (mitogen-activated protein kinase 1): GOA; PMID 23388056
- MAPK3 (mitogen-activated protein kinase 3): GOA; PMID 23388056
- NRP1 (neuropilin 1): SIGNOR (0 up, 3 down); PMID 18339870
